Glycan: Lacto-N-difucohexaose II
KEGG glycan G00477
Also called: LDFH-II; LND-II; (Gal)2 (Glc)1 (GlcNAc)1 (LFuc)2

## Properties
- Mass: 999.9
- Composition: (Gal)2 (Glc)1 (GlcNAc)1 (LFuc)2

## References
- Viseux N et al. Structural analysis of permethylated oligosaccharides by electrospray tandem mass spectrometry. Anal Chem 69:3193-8 (1997) PMID:9271064
- Chaturvedi P et al. Fucosylated human milk oligosaccharides vary between individuals and over the course of lactation. Glycobiology 11:365-72 (2001) PMID:11425797
- Donald AS and Feeney J. Separation of human milk oligosaccharides by recycling chromatography. First isolation of lacto-N-neo-difucohexaose II and 3'-Galactosyllactose from this source. Carbohydr Res 178:79-91 (1988) PMID:3274083
- Kobata A. The third chains of living organisms--a trail of glycobiology that started from the third floor of building 4 in NIH. Arch Biochem Biophys 426:107-21 (2004) PMID:15158661
